Reaction: 2 NADH + octadecanoyl-CoA + malonyl-CoA = eicosanoyl-CoA + CO2 + 2 NAD(+)
Not balanced or not checked.
Compounds:
- NADH (MNXM10; chebi:57945), C21H27N7O14P2, charge -2, SMILES NC(=O)C1=CN([C@@H]2O[C@H](COP(=O)([O-])OP(=O)([O-])OC[C@H]3O[C@@H](N4C=NC5=C4N=CN=C5N)[C@H](O)[C@@H]3O)[C@@H](O)[C@H]2O)C=CC1
- octadecanoyl-CoA (MNXM1104352; chebi:57394), C39H66N7O17P3S, charge -4, SMILES CCCCCCCCCCCCCCCCCC(=O)SCCNC(=O)CCNC(=O)[C@H](O)C(C)(C)COP(=O)([O-])OP(=O)([O-])OC[C@H]1O[C@@H](N2C=NC3=C2N=CN=C3N)[C@H](O)[C@@H]1OP(=O)([O-])[O-]
- malonyl-CoA (MNXM1106093; chebi:57384), C24H33N7O19P3S, charge -5, SMILES CC(C)(COP(=O)([O-])OP(=O)([O-])OC[C@H]1O[C@@H](N2C=NC3=C2N=CN=C3N)[C@H](O)[C@@H]1OP(=O)([O-])[O-])[C@@H](O)C(=O)NCCC(=O)NCCSC(=O)CC(=O)[O-]
- eicosanoyl-CoA (MNXM1103962; chebi:57380), C41H70N7O17P3S, charge -4, SMILES CCCCCCCCCCCCCCCCCCCC(=O)SCCNC(=O)CCNC(=O)[C@H](O)C(C)(C)COP(=O)([O-])OP(=O)([O-])OC[C@H]1O[C@@H](N2C=NC3=C2N=CN=C3N)[C@H](O)[C@@H]1OP(=O)([O-])[O-]
- CO2 (MNXM13; chebi:16526), CO2, charge 0, SMILES O=C=O
- NAD(+) (MNXM8; chebi:57540), C21H26N7O14P2, charge -1, SMILES NC(=O)C1=CC=C[N+]([C@@H]2O[C@H](COP(=O)([O-])OP(=O)([O-])OC[C@H]3O[C@@H](N4C=NC5=C4N=CN=C5N)[C@H](O)[C@@H]3O)[C@@H](O)[C@H]2O)=C1

The same reaction in each source database:
- ModelSEED: 2 NADH + 2 H+ + Malonyl-CoA + strcoa = 2 NAD + CO2 + Icosanoyl-CoA

Names: Stearoyl-CoA:malonyl-CoA C-acyltransferase (decarboxylating,; oxoacyl- and enoyl-reducing)
EC numbers: 2.3.1.119 (Transferred entry: 1.1.1.330, 1.3.1.93, 2.3.1.199 and 4.2.1.134)
Source identifiers: ModelSEED rxn01591
MetaNetX MNXR134307
